raspberry ketone
Rattus norvegicus, Comparative Toxicogenomics Database, MeSH C035522

Interactions in context:
- [raspberry ketone co-treated with Resveratrol] inhibits the reaction [Carbon Tetrachloride results in increased expression of GPT protein] (PMID 37009719)
- raspberry ketone inhibits the reaction [Carbon Tetrachloride results in increased expression of GPT protein] (PMID 37009719)
- raspberry ketone inhibits the reaction [Carbon Tetrachloride results in decreased expression of IL10 mRNA] (PMID 37009719)
- [Resveratrol co-treated with raspberry ketone] inhibits the reaction [Carbon Tetrachloride results in decreased expression of IL10 mRNA] (PMID 37009719)
- raspberry ketone inhibits the reaction [Carbon Tetrachloride results in increased expression of IL1B mRNA] (PMID 37009719)
- [Resveratrol co-treated with raspberry ketone] inhibits the reaction [Carbon Tetrachloride results in increased expression of IL1B mRNA] (PMID 37009719)
- raspberry ketone inhibits the reaction [Carbon Tetrachloride results in increased expression of IL6 mRNA] (PMID 37009719)
- [Resveratrol co-treated with raspberry ketone] inhibits the reaction [Carbon Tetrachloride results in increased expression of IL6 mRNA] (PMID 37009719)
- [raspberry ketone co-treated with Resveratrol] inhibits the reaction [Carbon Tetrachloride results in decreased expression of MMP9 protein] (PMID 37009719)
- raspberry ketone inhibits the reaction [Carbon Tetrachloride results in decreased expression of MMP9 mRNA] (PMID 37009719)
- raspberry ketone inhibits the reaction [Carbon Tetrachloride results in decreased expression of MMP9 protein] (PMID 37009719)
- [Resveratrol co-treated with raspberry ketone] inhibits the reaction [Carbon Tetrachloride results in decreased expression of MMP9 mRNA] (PMID 37009719)
- raspberry ketone inhibits the reaction [Carbon Tetrachloride results in increased expression of TGFB1 mRNA] (PMID 37009719)
- [Resveratrol co-treated with raspberry ketone] inhibits the reaction [Carbon Tetrachloride results in increased expression of TGFB1 mRNA] (PMID 37009719)
- [raspberry ketone co-treated with Resveratrol] inhibits the reaction [Carbon Tetrachloride results in increased expression of TIMP1 protein] (PMID 37009719)
- raspberry ketone inhibits the reaction [Carbon Tetrachloride results in increased expression of TIMP1 protein] (PMID 37009719)
- raspberry ketone inhibits the reaction [Carbon Tetrachloride results in increased expression of TNF mRNA] (PMID 37009719)
- [Resveratrol co-treated with raspberry ketone] inhibits the reaction [Carbon Tetrachloride results in increased expression of TNF mRNA] (PMID 37009719)

Effects on cell and tissue processes:
- [raspberry ketone co-treated with Resveratrol] inhibits the reaction [[Carbon Tetrachloride affects cholesterol metabolic process] which results in increased abundance of Cholesterol], in Plasma (PMID 37009719)
- raspberry ketone inhibits the reaction [[Carbon Tetrachloride affects cholesterol metabolic process] which results in increased abundance of Cholesterol], in Plasma (PMID 37009719)
- [raspberry ketone co-treated with Resveratrol] inhibits the reaction [[Carbon Tetrachloride results in increased detection of oxidative stress] which results in decreased abundance of Glutathione] (PMID 37009719)
- raspberry ketone inhibits the reaction [[Carbon Tetrachloride results in increased detection of oxidative stress] which results in decreased abundance of Glutathione] (PMID 37009719)
- raspberry ketone inhibits the reaction [[Carbon Tetrachloride results in increased detection of oxidative stress] which results in increased abundance of Malondialdehyde] (PMID 37009719)
- [raspberry ketone co-treated with Resveratrol] inhibits the reaction [Carbon Tetrachloride affects regulation of mitochondrial membrane potential], in Liver, Mitochondria (PMID 37009719)
- raspberry ketone inhibits the reaction [Carbon Tetrachloride affects regulation of mitochondrial membrane potential], in Liver, Mitochondria (PMID 37009719)
- [raspberry ketone co-treated with Resveratrol] inhibits the reaction [[Carbon Tetrachloride affects triglyceride metabolic process] which results in increased abundance of Triglycerides], in Plasma (PMID 37009719)
